NCAN (Homo sapiens): relations recorded in Comparative Toxicogenomics Database
Pathway Commons computed the links between genes from records about chemicals. Many just mean that two genes share a chemical or a treatment in the cited papers.

NCAN has its expression controlled by NOG [PMID 27188386].
NCAN is affected by Arsenic [PMID 21291286]; N(alpha)-methyl-L-tryptophan [PMID 31054353]; O-methyleugenol [PMID 32234424]; all-trans-retinoic acid [PMID 21934132]; antimycin A [PMID 33512557]; azoxystrobin [PMID 33512557]; belinostat [PMID 26272509]; benzo[a]pyrene [PMID 27901495, 32234424]; deguelin [PMID 33512557]; dorsomorphin [PMID 27188386]; fenpyroximate [PMID 33512557]; mercury dibromide [PMID 26272509, 27188386]; methylmercury chloride [PMID 28001369]; p-chloromercuribenzoic acid [PMID 26272509, 27188386]; phenylmercury acetate [PMID 26272509, 27188386]; phenytoin [PMID 14741686]; picoxystrobin [PMID 33512557]; potassium dichromate [PMID 11678601]; pyrimidifen [PMID 33512557]; rotenone [PMID 33512557]; tebufenpyrad [PMID 33512557]; thifluzamide [PMID 33512557]; trichostatin A [PMID 24935251, 26272509, 27188386]; valproic acid [PMID 23179753, 24383497, 25979313, 26272509, 27188386, 28001369 and 1 more].